Schematic illustration of the formation of pH- and redox-responsive, methotrexate-loaded, APP-derived micelles via self-assembly in aqueous solution
PMC6599650

Automatic matches of the figure's words to Homo sapiens gene names (unchecked): APP, MMP9, MMP2
